# NUBP1-NUBP2 iron-sulfur cluster assembly scaffold complex
Type: complex
Organism: Homo sapiens
Identifier: SIGNOR-C640
Members: NUBP1, NUBP2

Curated causal relations that act on it:
- NUBP1 (Cytosolic Fe-S cluster assembly factor NUBP1) is a component of NUBP1-NUBP2 iron-sulfur cluster assembly scaffold complex (complex).
  Evidence (PMID 18573874): HuNbp35 formed a complex with its close homologue huCfd1 (also known as Nubp2) in vivo, suggesting the existence of a heteromeric P-loop NTPase complex that is required for both cytosolic Fe/S protein assembly and cellular iron homeostasis.
- NUBP2 (Cytosolic Fe-S cluster assembly factor NUBP2) is a component of NUBP1-NUBP2 iron-sulfur cluster assembly scaffold complex (complex).
  Evidence (PMID 18573874): HuNbp35 formed a complex with its close homologue huCfd1 (also known as Nubp2) in vivo, suggesting the existence of a heteromeric P-loop NTPase complex that is required for both cytosolic Fe/S protein assembly and cellular iron homeostasis.